En2 (engrailed 2)
Mus musculus, PhosphoSitePlus regulatory sites

Protein type: DNA-binding; Transcription factor
UniProt: P09066

Modified sites with a known effect (1):
- S267 phosphorylation: LTEQRRQsLAQELSL | domain Homeodomain | process: transcription, altered | PMID 15196920
